Proposed hepatoprotective signaling mechanisms mediated by MaR1 in liver I/R injury
Maresin 1 protects the liver against ischemia/reperfusion injury via the ALXR/Akt signaling pathway. Da Tang, et al. Mol Med. 2021;27:18. PMC7905895, F7

Proposed hepatoprotective signaling mechanisms mediated by MaR1 in liver I/R injury. MaR1 confers protection against I/R-induced liver damage through interacting with ALXR, thus resulting in enhancing downstream p-Akt protein expression. MaR1 also exerts its protective role during hepatic I/R injury by increasing antioxidant enzyme activity (GPX), inhibiting the activation of ERK and suppressing inflammatory responses, and finally contributes to decreased apoptotic cell death

Possible Homo sapiens genes, matched automatically to the figure's text: FPR2, MAPK3, MAPK1, GPX1, GPX4, GPX7, GPX8, GPX2, GPX3, GPX5, GPX6
